Pathway figure: Catalytic activity tunable ceria nanoparticles prevent chemotherapy-induced acute kidney injury without interference with chemotherapeutics
Paper: Catalytic activity tunable ceria nanoparticles prevent chemotherapy-induced acute kidney injury without interference with chemotherapeutics. Qinjie Weng, et al. Nat Commun. 2021;12:1436. PMC7933428, F7
Possible Homo sapiens genes, matched automatically to the figure's text: KEAP1, E11S, ELL

Caption: a CNPs switch their antioxidant activity in a pH-dependent manner. Under neutral conditions, CNPs surface-absorbed H2O2 can be decomposed, re-exposing the active catalytic sites of CNPs for the next cycle of catalysis. However, the decomposition of H2O2 can be inhibited by excessive H+, and the surface-absorbed H2O2, in turn, disrupts the re-exposure of active catalytic sites, and thus blocks the antioxidant cycles. b In the kidney of tumor-bearing mice, CNPs scavenge the excessive chemotherapeutics-induced ROS by decomposing H2O2 and activating the Nrf2/Keap1 signal pathway, restoring the balance between antioxidant production and antioxidant depletion for satisfactory kidney protection. c Once CNPs accumulate in tumor tissues, the acidic tumor microenvironment suppresses their ROS scavenging capability, thus without causing interference with the chemotherapeutic efficiency.
